Synaptic dysfunction leads to Decrease of neuronal network function
Key event relationship 2504, AOP-Wiki
Upstream event: Synaptic dysfunction
Downstream event: Decrease of neuronal network function

Part of:
- A cholesterol/glucose dysmetabolism initiated Tau-driven AOP toward memory loss (AO) in sporadic Alzheimer's Disease with plausible MIE's plug-ins for environmental neurotoxicants (AOP 429)
- Binding of chemicals to ionotropic glutamate receptors leads to impairment of learning and memory via loss of drebrin from dendritic spines of neurons (AOP 475)